MNXR202816: reaction in the MetaNetX namespace

Reaction: GDP + a lactoside IV(2),III(4)-a-[Fuc]2-Lc4Cer(d18:1(4E)) = GDP-beta-L-fucose + a III(4)-a-Fuc-Lc4Cer(d18:1(4E))
Not balanced or not checked.

The same reaction in each source database:
- Rhea 78319: a III(4)-a-Fuc-Lc4Cer(d18:1(4E)) + GDP-beta-L-fucose = a lactoside IV(2),III(4)-a-[Fuc]2-Lc4Cer(d18:1(4E)) + GDP + H(+)
